BCR1 regulon (part 2 of 2)
Candida albicans SC5314, YEASTRACT+

Systematic name: CR_06440C_A
Product: transcription factor BCR1
Targets: 3418 genes: 234 with DNA binding evidence, 3346 with expression evidence, 162 with both
Sign: positive means that the factor raises the gene's expression

C4_02920W_A, C4_02930W_A, C4_02960W_A, C4_03000C_A, C4_03130W_A, C4_03300C_A, C4_03460C_A, C4_03500C_A, C4_03530W_A, C4_03770W_A, C4_03810W_A, C4_03870C_A, C4_03880W_A, C4_03990C_A, C4_04330C_A, C4_04380C_A, C4_04440W_A, C4_04560C_A, C4_04620C_A, C4_04760C_A, C4_04800W_A, C4_04980W_A, C4_05080C_A, C4_05220C_A, C4_05250W_A,
C4_05340W_A, C4_05350W_A, C4_05380C_A, SEG1, C4_05790W_A, C4_05900C_A, REV1, NUM11, C4_06140C_A, C4_06230C_A, C4_06440C_A, C4_06660W_A, C4_06770W_A, C4_07200C_A, C4_07220C_A, C5_00040C_A, C5_00060C_A, C5_00080C_A, C5_00400C_A, C5_00750C_A, C5_00760W_A, C5_00840W_A, C5_01070C_A, C5_01230C_A, C5_01440C_A,
C5_01470C_A, C5_01530C_A, C5_01590W_A, DOP1, PRE4, C5_02310C_A, C5_02320C_A, C5_02390C_A, C5_02500C_A, C5_02520W_A, C5_02640W_A, C5_03120W_A, C5_03140C_A, C5_03170C_A, C5_03210C_A, C5_03260C_A, C5_03570W_A, C5_03650C_A, C5_03930C_A, C5_03940C_A, C5_03950W_A, C5_03960W_A, C5_04050W_A, C5_04320C_A, C5_04330W_A,
C5_04410C_A, C5_04470C_A, C5_04690C_A, C5_04890C_A, C5_04940W_A, C5_04950C_A, C5_05000C_A, C5_05020C_A, C5_05040W_A, C5_05210W_A, C5_05360C_A, C6_00270W_A, C6_00290W_A, C6_00310W_A, C6_00400C_A, C6_00730W_A, C6_00800C_A, AIP5, C6_01360W_A, C6_01370W_A, C6_01450C_A, C6_01460C_A, C6_01560W_A, C6_01620W_A, C6_01880W_A,
C6_01940W_A, C6_01960W_A, C6_02140W_A, C6_02160W_A, C6_02190C_A, C6_02210W_A, C6_02310W_A, C6_02330W_A, C6_02530C_A, C6_02640C_A, C6_02810C_A, C6_03040C_A, C6_03070C_A, C6_03600C_A, C6_03990C_A, C6_04100W_A, C6_04110W_A, C6_04120C_A, C6_04280W_A, C6_04340W_A, C6_04400W_A, C6_04410C_A, C6_04420W_A, C6_04470C_A, C6_04480C_A,
C6_04550C_A, C6_04650W_A, C7_00190W_A, C7_00230W_A, C7_00350C_A, C7_00410C_A, C7_00420C_A, INP52, C7_00760C_A, C7_00790W_A, GDA100, KEX1, C7_01050W_A, MSC3, C7_01230C_A, C7_01320W_A, C7_01380W_A, SPC72, C7_01500W_A, C7_01700W_A, C7_01710W_A, C7_01740C_A, C7_01940C_A, C7_01950W_A, C7_02310C_A,
C7_02540W_A, C7_02670W_A, C7_03160W_A, C7_03370C_A, C7_03410C_A, C7_03500W_A, SDD3, C7_03620C_A, C7_03800W_A, C7_04000W_A, C7_04060W_A, C7_04080C_A, C7_04120W_A, C7_04240C_A, CAK1, CAN3, CAP4, CAS4, CAT1, CAT2, CBK1, CBP1, CBR1, CCE1, CDC10,
CDC11, CDC12, CDC13, CDC14, CDC20, CDC24, CDC27, CDC28, CDC3, CDC4, CDC42, CDC48, CDC5, CDC50, CDC54, CDR1, CDR11, CDS1, CEK1, CEX1, CFL11, CHC1, CHO2, CHS1, CHS2,
CHS3, CHS5, CHS7, CHS8, CHT3, CIS2, CKS1, CLA4, CLC1, CMD1, CMP1, COF1, COG4, CPH1, CRH11, CRN1, CR_00090C_A, CR_00130C_A, CR_00290W_A, CR_00470W_A, CR_00870C_A, CR_00880W_A, CR_00990W_A, CR_01080W_A, CR_01170W_A,
CR_01490C_A, CR_01720W_A, CR_01770C_A, FRK1, CR_02300C_A, CR_02390W_A, CR_02680W_A, ATG13, CR_03020C_A, CR_03130W_A, SEC63, CR_04280C_A, CR_04650W_A, CR_04730W_A, CR_04770C_A, CR_05010W_A, CR_05030W_A, CR_05130C_A, CR_05310W_A, CR_05700C_A, CR_05760C_A, CR_05800C_A, CR_06070W_A, CR_06170W_A, CR_06250W_A,
CR_06260W_A, CR_06380C_A, ICE2, SPC97, CR_06870C_A, CR_07110C_A, CR_07120C_A, CR_07190W_A, CR_07220C_A, CR_07250C_A, CR_07350W_A, CR_07460C_A, CR_07680C_A, CR_07690W_A, CR_08300C_A, CR_08350W_A, CR_08420W_A, CR_08640C_A, CR_08710W_A, CR_08980C_A, SLP3, CR_09060W_A, CR_09070C_A, CR_09090C_A, CR_09140C_A,
CR_09230C_A, CR_09330C_A, UBC7, CR_09410W_A, STU2, CR_09570W_A, CR_09700W_A, CR_09810W_A, GNP2, CR_10290C_A, CR_10530W_A, CR_10810C_A, CSM3, CTA6, CTM1, CTN1, CTR2, CUP5, CWH41, CWH43, CYB2, CYB5, CYP5, CZF1, DAC1,
DAD2, DAP1, DAP2, DBF2, DBF4, DDI1, DDR48, DES1, DFG5, DFI1, DIP5, DIT1, DIT2, DLD1, DOA1, DOG1, DPM1, DPM2, DPP2, DPP3, DSL1, DTD2, DUN1, DUR35, EAP1,
ECE1, ECM29, ECM33, ECM331, ECM4, EMC9, EMP24, EMP70, ENA2, ENT3, ERG1, ERG10, ERG11, ERG2, ERG24, ERG25, ERG26, ERG27, ERG3, ERG4, ERG6, ERG7, ERG9, ERP5, ERV25,
ERV29, ERV46, EXG2, EXO70, FAA4, FAD1, FAS2, FAT1, FAV1, FAV3, FCR3, FEN12, FET99, FGR29, FGR32, FGR34, FGR38, FGR44, FGR51, FGR6-1, FGR6-10, FGR6-3, FGR6-4, FLC2, FOX2,
FRP1, FRP2, FRP3, GAC2, GAL102, GDB1, GDE1, GDH2, GDI1, GEA2, GFA1, GIG1, GIN4, GIT2, GLG2, GLO3, GLX3, GNA1, GPA2, GPH1, GPI1, GPI7, GPI8, GPX2, GRE2,
GRP2, GRR1, GUP1, GYP1, GYP5, HAC1, HAT1, HCM1, HEM13, HEM15, HEM2, HET1, HFL1, HGC1, HGT1, HGT12, HGT2, HGT5, HLJ1, HMO1, HMX1, HOF1, HOG1, HOL4, HPA2,
HRQ2, HSE1, HSP78, HST1, HST3, HUT1, HWP1, HXK1, IFD6, IFF11, IFF5, IFK2, IHD1, IHD2, IML2, INO1, INO2, INP51, IQG1, IRO1, IRS4, ISN1, IST2, ITR1, KAR2,
KAR3, KAR9, KEL1, KEX2, KGD2, KIN2, KIN3, KIP2, KIP3, KIP4, KRE5, KSR1, LAG1, LCB2, LHS1, LIP8, LPT1, LRG1, LRO1, LSC2, LSP1, MAL2, MAL31, MCD4, MSC7,
MDG1, MDH1, MDL1, MEA1, MED16, MIT1, MKC1, MKK2, MLC1, MNL1, MNN14, MNN22, MNN9, MNS1, MNT1, MNT4, MOB1, MOH1, MON2, MP65, MPS1, MPT5, MRP8, MRR1, MSB1,
MSB2, MSS4, MTS1, MUM2, NAG6, NAT4, NCE102, NHX1, NPT1, NTH1, OCH1, OFI1, OPI1, OPI3, OPT6, ORC3, ORM1, OSH3, OSM2, OST1, PAN1, PBS2, PDC12, PDI1, PEP8,
PEX5, PEX8, PFY1, PGA1, PGA14, PGA18, PGA33, PGA34, PGA37, PGA4, PGA48, PGA59, PGA61, PGA63, PGM2, PHM7, PHO114, PHO88, PHR1, PIKA, PIKALPHA, PIN3, PKH3, PLB1, PLB2,
PLB3, PLB5, PLD1, PMC1, PMM1, PMR1, PMT1, PMT2, PMT4, POL93, POR1, POT1, POX1, PPH21, PPZ1, PR26, PRE1, PRE2, PRE9, PRI2, PSD2, PTC4, PUP1, PUT1, PUT2,
PUT4, PXA1, PXA2, RAC1, RAD51, RAD52, RAD57, RAS1, RAX1, RAX2, RBT1, RBT4, RCT1, RDH54, RDI1, RET2, REV3, RFA2, RFC2, RFX2, RGD1, RGD3, RHO1, RHO2, RHO3,
RIB1, RIM1, RNH1, RNR1, ROM2, RPN2, RPN3, RPN7, RPT5, RSR1, RTA2, SAC1, SAP4, SAP5, SAP6, SAP9, SAR1, SAS2, SBP1, SCS7, SDH2, SEC1, SEC12, SEC13, SEC18,
SEC2, SEC21, SEC22, SEC23, SEC24, SEC26, SEC27, SEC3, SEC34, SEC4, SEC61, SEC62, SEC72, SEC8, SEC9, SEF2, SEP7, SET3, SFH5, SFL2, SFU1, SGA1, SGT1, SGT2, SHE3,
SHP1, SIR2, SKN1, SKN7, KER1, SMC1, SNF1, SNF7, SNG3, SNG4, SNL1, SOH1, SPC2, SPC3, SPF1, SPS20, SRB1, SRD1, SRO77, SRV2, SSD1, SSN6, SSO2, STE11, STE13,
STE23, STE24, STT3, STT4, STV1, SUA72, SUC1, SUN41, SUR2, SUR7, SVF1, SWI6, SYS1, TCC1, TCO89, TEC1, TEM1, TEN1, TERT, TFP1, TIP1, TIP20, TPD3, TPM2, TRR1,
TSC11, TUB1, TUB2, TUB4, TUP1, TUS1, TVP18, UAP1, UBA1, UBC15, UFE1, UGP1, UME6, USO5, UTR2, VAC8, VAM3, VAN1, VID27, VMA5, VMA8, VPH1, VPS1, VPS21, WBP1,
WHI3, WOR1, WOR3, WOR4, WSC2, WSC4, XOG1, YBL053, YCK2, YCS4, YEA4, YIM1, YKE2, YKT6, YMX6, YPD1, YPT1, YPT31, YPT52, YPT7, YPT72, YTA6, YUH2, YVC1, ZCF10,
ZCF20, ZCF23, ZCF31, ZCF7, ZCF8, ZDS1, tR(UCU)4

RNA-seq analysis - WT vs TF Deletion (indirect evidence; PMID 40673384). Strain SN250. Condition: Grown in Lee’s medium (pH 4.5) at 30 °C for 18 h, washed, then ~2 × 10⁶ cells were transferred to inducing media (Milli-Q H₂O with 10% FBS) and incubated at 37 °C for 1 h at 200 rpm to induce filamentation. Transcription factor gene deletion. Genes negatively regulated (792):
AAH1, ABP1, ABZ1, ACC1, ADE17, ADE2, ADE5,7, ADE6, ADH3, ADK1, ADP1, AGP2, AGP3, AHA1, AHP1, AHP2, ALD5, ALK6, ALO1, ALP1, ALS4, ALS7, APA2, APE2, ARA1,
ARC40, ARP3, ARP4, ASM3, ATP1, ATP18, ATP19, ATP3, ATP4, AYR2, BGL22, BMT3, BMT7, BMT8, BRO1, BZZ1, NAA25, C1_00420W_A, C1_00530C_A, TRI1, C1_00980W_A, C1_01090C_A, C1_01220C_A, C1_01580W_A, C1_01680C_A,
C1_01820C_A, C1_01900C_A, C1_02060W_A, C1_02290C_A, C1_02450C_A, C1_02720W_A, C1_02760W_A, C1_02780W_A, C1_02830W_A, C1_02850W_A, C1_03150C_A, C1_03240W_A, C1_03280W_A, C1_03430W_A, C1_03510C_A, C1_03540C_A, C1_04030W_A, C1_04370C_A, C1_04430C_A, C1_04510W_A, C1_04600C_A, C1_04820C_A, C1_04930C_A, C1_04970W_A, C1_05210C_A,
C1_05270C_A, C1_05520W_A, C1_05650W_A, C1_05670W_A, C1_06070W_A, C1_06120C_A, C1_06440C_A, C1_06510C_A, C1_06530C_A, C1_06720C_A, C1_07400C_A, C1_07640C_A, C1_07690C_A, C1_08470W_A, C1_08520C_A, C1_08630W_A, C1_08770W_A, PPR13, C1_08920W_A, C1_08970W_A, C1_09390W_A, C1_09610W_A, C1_09710C_A, C1_09910C_A, C1_09980C_A,
C1_10130W_A, C1_10140C_A, C1_10240C_A, C1_10250C_A, C1_10280C_A, C1_10350C_A, C1_10470W_A, C1_10500W_A, C1_10630C_A, C1_10690W_A, C1_10820C_A, C1_11090C_A, C1_11120C_A, C1_11200W_A, C1_11560C_A, C1_11610C_A, C1_11760C_A, C1_11860W_A, C1_11910W_A, C1_11920W_A, C1_12140W_A, C1_12180C_A, C1_12280C_A, C1_12430W_A, C1_12610W_A,
C1_12830C_A, C1_13010W_A, C1_13060C_A, C1_13260W_A, C1_13270W_A, C1_13720W_A, C1_14060W_A, C1_14090W_A, C2_00630C_A, C2_00770W_A, C2_00880W_A, C2_01030W_A, C2_01720C_A, C2_01740C_A, C2_01920C_A, C2_02090W_A, C2_02120W_A, C2_02220C_A, C2_02270C_A, C2_02330W_A, C2_02410W_A, C2_02490C_A, C2_02710C_A, C2_03020C_A, C2_03130W_A,
C2_03210W_A, C2_03260W_A, C2_03340W_A, C2_03560C_A, MNN42, C2_03830W_A, C2_03950W_A, C2_04100W_A, C2_04160W_A, C2_04380C_A, C2_04790C_A, C2_04820W_A, C2_04960C_A, C2_05300C_A, C2_05400W_A, C2_05490W_A, OSH4, C2_06410W_A, C2_06430C_A, C2_06750C_A, C2_06770W_A, C2_07030C_A, C2_07190C_A, C2_07360W_A, C2_07420W_A,
C2_07680W_A, C2_07800W_A, C2_07980W_A, C2_08390W_A, C2_08400C_A, C2_08530C_A, C2_08830W_A, C2_08850C_A, C2_09040W_A, C2_09070C_A, C2_09160W_A, RHA1, C2_09560C_A, C2_09620W_A, C2_09630C_A, C2_09660W_A, C2_09930W_A, C2_09960W_A, C2_10050W_A, C3_00420W_A, C3_00450C_A, C3_00640W_A, NDU1, C3_01180C_A, C3_01420C_A,
C3_01520C_A, C3_01560W_A, C3_01570W_A, C3_01850W_A, C3_02140C_A, C3_03100C_A, C3_03270W_A, C3_03410C_A, C3_03560W_A, PHB12, C3_04150W_A, C3_04360W_A, C3_04370C_A, C3_04460W_A, C3_04650W_A, C3_04700W_A, C3_04810C_A, C3_04970C_A, C3_05140C_A, C3_05320W_A, C3_05510W_A, C3_05860C_A, C3_06050C_A, C3_06240C_A, C3_06680C_A,
C3_06700C_A, C3_07070C_A, C3_07390C_A, C3_07490W_A, C3_07540C_A, C3_07550C_A, C3_07580W_A, C3_07650C_A, RAD4, C3_07900C_A, C3_07920W_A, C4_00320C_A, C4_00660W_A, C4_00740W_A, C4_01140C_A, C4_01280C_A, C4_01430C_A, C4_01460C_A, C4_01510W_A, C4_01730C_A, C4_01830C_A, C4_01840C_A, C4_02040W_A, C4_02620C_A, C4_03050C_A,
DNF3, C4_03410W_A, C4_03710C_A, C4_03780C_A, C4_04130W_A, C4_04140W_A, C4_04180C_A, C4_04330C_A, C4_04500C_A, C4_04650W_A, C4_04820C_A, C4_04860W_A, C4_05400C_A, C4_05640C_A, C4_05730W_A, C4_05810W_A, C4_05850C_A, C4_05890W_A, C4_06290W_A, SYF1, C4_06680C_A, C4_06710W_A, C4_06740C_A, RVB1, C5_00030W_A,
C5_00090C_A, C5_00100C_A, C5_00140C_A, C5_00320W_A, C5_00350C_A, C5_00510W_A, C5_00550C_A, C5_00750C_A, C5_00820W_A, C5_01050C_A, PPR4, C5_01230C_A, C5_01260W_A, C5_01430C_A, C5_01540W_A, C5_01550C_A, C5_01870W_A, C5_02360C_A, OPY1, C5_02590C_A, C5_02660C_A, C5_02740W_A, C5_02920W_A, C5_02990W_A, SNU66,
C5_03100C_A, C5_03290C_A, C5_03410C_A, C5_03430W_A, C5_03440W_A, C5_03450W_A, C5_03470C_A, C5_03490C_A, C5_03510C_A, C5_03550W_A, C5_03710C_A, C5_03800W_A, C5_03850W_A, C5_04140W_A, C5_04290C_A, C5_04530W_A, C5_04620C_A, C5_04910W_A, MSS2, C5_05250C_A, C6_00210W_A, OCT1, C6_00550W_A, C6_00560W_A, C6_00680C_A,
C6_00760W_A, AEP1, C6_01040C_A, C6_01050W_A, C6_01420C_A, C6_01470W_A, C6_01480W_A, C6_01980C_A, C6_02030C_A, C6_02370C_A, C6_02460C_A, C6_02880W_A, C6_02970C_A, EMF1, C6_03440W_A, C6_03460W_A, C6_03470W_A, CCZ1, C6_03620C_A, C6_03730C_A, C6_03820C_A, C6_03960W_A, C6_04080W_A, C6_04140C_A, C6_04290W_A,
C6_04300W_A, C6_04320C_A, C6_04370W_A, C7_00140C_A, C7_00150W_A, C7_00380W_A, C7_00430W_A, C7_00630C_A, INP52, C7_00780W_A, C7_00830C_A, C7_01020C_A, C7_01280C_A, C7_01570C_A, COE2, C7_01600W_A, C7_01660C_A, C7_02100W_A, C7_02120C_A, C7_02340C_A, C7_02470C_A, C7_02480W_A, C7_03000C_A, C7_03030W_A, C7_03210W_A,
C7_03380W_A, C7_03850W_A, C7_03880C_A, C7_04210C_A, C7_04240C_A, CAR2, CBK1, CCN1, CDC19, CDC37, CDC68, CEM1, CFL1, CFL2, CFL4, CFL5, CHO2, CIT1, CNT, COF1, COQ3, COQ5, COX11, CPR3, CPY1,
CRL1, CR_00010C_A, CR_00130C_A, CR_00310C_A, CR_00420W_A, CR_00490W_A, CR_00570W_A, CR_00670C_A, CR_00690C_A, CR_00870C_A, CR_01100C_A, CR_01280C_A, CR_01370C_A, CR_01550C_A, CR_01560W_A, BIO4, BIO3, CR_02420W_A, CR_02590C_A, NUE1, CR_02630C_A, CR_02690W_A, CR_03000C_A, CR_03110W_A, CR_03200C_A,
CR_03240C_A, VHT1, CR_03350C_A, CR_03400W_A, CR_03470W_A, CR_03530W_A, CR_03620C_A, CR_03760W_A, CR_03870W_A, CR_04140W_A, CR_04150W_A, CR_04580W_A, CR_04920W_A, CR_05150W_A, CR_05440W_A, CR_05910W_A, CR_05970C_A, CR_06140W_A, CR_06200C_A, CR_06210C_A, CR_06290C_A, CR_06430W_A, CR_06450W_A, CR_06630W_A, CR_06680C_A,
CR_07320C_A, CR_07670W_A, CR_07760W_A, CR_08050C_A, CR_08130W_A, CR_08400C_A, CR_09110C_A, CR_09510C_A, CR_09670C_A, CR_10130W_A, CR_10280W_A, CSA2, CSH1, CSI2, CSR1, CTA26, CTR1, CUP1, CWH41, CWH43, CWH8, CYM1, CYP1, CYS3, DAG7,
DAK2, DAO1, DCG1, DHH1, DIP2, DNM1, DSL1, EFB1, EGD1, EGD2, ELF1, ENA21, ENO1, ERG8, ERV1, ETR1, FDH3, FET31, FGR17, FGR39, FGR50, FLO8, FMA1, FMO1, FRE10,
FRE30, FRE7, FRE9, FUM12, FUR1, FUS1, FYV5, GAD1, GAP2, GAP4, GBP2, GCA1, GCA2, GCV1, GCY1, GDS1, GGA2, GIT4, GLE2, GLO1, GLR1, GND1, GPI13, GPM1, GPM2,
GPX1, GSG1, GSH2, GUS1, GVP36, GWT1, GZF3, HAL22, HCH1, HGH1, HGT3, BIO5, HNT1, HRT1, HRT2, HSP104, HSP60, HSP70, HSP90, HXT5, HYR1, IDH1, IDH2, IFM1, IFR2,
IPP1, IRA2, ISY1, JEM1, KIS2, KRE30, KRE5, LAP41, LAT1, LEM3, LHP1, LIP5, LSC1, LTP1, LYP1, LYS143, MAC1, MAK32, MAM33, MAS1, MAS2, MCA1, MCR1, MDH1-1, MDJ1,
MDJ2, MDL2, MEF2, MET10, MET14, MET18, MET3, MFG1, MIA40, MLP1, MLS1, MMD1, MNN12, MNN15, MNN26, MNS1, C5_01700W_A, MRP2, MRP20, MRP7, MRPL10, MRPL19, MRPL27, MRPL3, MRPL33,
MRPL37, MRPL40, MRPL6, MRPL8, MRPS9, MRS2, MRV8, MSF1, MSM1, MSS116, MSS51, MST1, MSU1, MTG2, MYO5, NAM2, NAN1, NAP1, NCR1, NIF3, NOT5, NPL4, NRG1, NUP60, NUP84,
OCA1, OFR1, OPI3, ORF298, OXR1, OYE32, PAM17, PAM18, PCL1, PCL2, PDA1, PDB1, PDC11, PDE1, PDX1, PEX2, PFK1, PFK2, PGA13, PGA23, PGA45, PGA46, PGA62, PGI1, PGK1,
PHB1, PHB2, PHM5, PHO8, PHO81, PIM1, PLC1, PLC2, PMS1, PNP1, POL5, POP2, PRC3, PRD1, PRK1, PRP13, PRP3, PRP8, PRX1, PSA2, PST1, PST3, PTC6, PUF3, PUS7,
PUT2, RAM1, RAM2, RAT1, RBR1, REI1, REX2, RFG1, RFX1, RHD1, RIB3, RIM2, ROD1, ROT1, RPA12, RPL15A, RPL17B, RPO21, RPO41, RPS3, RPS4A, RSM22, RTF1, RXT3, SAC6,
SAM37, SAM51, SAP98, SCH9, SCT2, SDH4, SEC20, SHM2, SHY1, SIM1, SIS1, SIT1, SKI8, SKN1, SLN1, SLP2, SMF3, SNU114, SOD2, SOD3, SOD4, SOL3, SPA2, SRB9, SSA2,
SSC1, SSK2, SSN3, SSP96, STV1, SUV3, TAC1, TAL1, TFS1, TIF11, TIM10, TIM13, TIM21, TIM23, TIM44, TIM50, TIM54, TIM9, TIP120, TIP20, TIP41, TKL1, TLO1, TLO11, TLO4,
TLO5, TOM22, TOM40, TOM6, TOM70, TPI1, TPK1, TPK2, TPO3, TPS3, TRP99, TRY6, TSR1, TSR2, TUF1, UGA11, UGA2, UGA3, URA1, URA4, URA5, USO6, VMA13, VMA2, VMA4,
VPS13, VPS22, VPS24, VPS34, VPS35, VPS70, VTC3, WOR2, YCF1, YCP4, YDC1, YHM2, YMC2, YML6, YWP1, ZUO1, ZWF1

RNA-seq analysis - WT vs TF Deletion (indirect evidence; PMID 40673384). Strain SN250. Condition: Grown in Lee’s medium (pH 4.5) at 30 °C for 18 h, washed, then ~2 × 10⁶ cells were transferred to inducing media (10% Lee’s glucose medium, pH 7.2) and incubated at 37 °C for 1 h at 200 rpm to induce filamentation. Transcription factor gene deletion. Genes negatively regulated (1254):
AAH1, AAP1, AAT1, ABC1, ABP140, ABZ1, ACO2, ACP1, ADE1, ADE12, ADE13, ADE17, ADE2, ADE4, ADE5,7, ADE6, ADE8, VIP1, AGP3, AHA1, AIP2, ALR1, ALS2, ALS4, ALS9,
AMO2, AOX2, APN2, APT1, ARC1, ARG11, ARG2, ARG3, ARG5,6, ARH2, ARO1, ARO2, ARO3, ARO4, ARO8, ARR3, ARX1, ASG1, ASN1, ATF1, ATM1, ATP18, BAS1, BAT21, BAT22,
BIO2, BMS1, BMT3, BUD16, BUD21, BUD22, BUD23, BUD31, BUL1, C1_00160C_A, C1_00460W_A, C1_00470C_A, C1_00520W_A, C1_00970W_A, C1_00980W_A, C1_01010W_A, C1_01090C_A, C1_01150C_A, C1_01160C_A, C1_01530C_A, C1_01580W_A, C1_01750W_A, C1_01910W_A, C1_02090C_A, C1_02450C_A,
C1_02770W_A, C1_02850W_A, C1_02900C_A, C1_02960C_A, C1_02970W_A, C1_03240W_A, C1_03790C_A, C1_03830C_A, C1_03840W_A, C1_03870C_A, C1_04040C_A, C1_04120C_A, C1_04350C_A, C1_04370C_A, C1_04510W_A, C1_04530C_A, C1_04710C_A, C1_04820C_A, C1_04970W_A, C1_05210C_A, C1_05220C_A, C1_05230W_A, C1_05270C_A, C1_05360C_A, C1_05520W_A,
C1_05610W_A, C1_05650W_A, C1_05790W_A, C1_05890W_A, C1_05930C_A, C1_05990C_A, QCR10, C1_06070W_A, C1_06400C_A, C1_06440C_A, C1_06510C_A, C1_06540C_A, C1_06640C_A, C1_06660W_A, C1_06720C_A, C1_06760C_A, C1_06800W_A, C1_06840C_A, C1_06890C_A, C1_07130C_A, C1_07150W_A, C1_07480C_A, C1_07510W_A, C1_07570C_A, C1_07630W_A,
C1_07660W_A, C1_07690C_A, C1_07790C_A, C1_07940W_A, C1_07950C_A, C1_07960W_A, C1_08080C_A, SFH1, C1_08240C_A, C1_08470W_A, C1_08520C_A, C1_08630W_A, C1_08710W_A, C1_08820C_A, C1_08840W_A, C1_08960W_A, C1_08970W_A, C1_09040C_A, C1_09300C_A, C1_09330W_A, C1_09390W_A, C1_09470C_A, C1_09500W_A, C1_09520C_A, C1_09610W_A,
C1_09620C_A, C1_09710C_A, C1_09790C_A, C1_09810W_A, C1_09820C_A, C1_09910C_A, C1_10080W_A, C1_10110W_A, C1_10130W_A, C1_10250C_A, C1_10350C_A, C1_10410W_A, C1_10470W_A, C1_10570C_A, C1_10580C_A, C1_10590W_A, C1_10620W_A, C1_10880W_A, C1_10910C_A, C1_10950C_A, C1_10970W_A, C1_11000C_A, C1_11020W_A, C1_11050W_A, C1_11100W_A,
C1_11320C_A, C1_11370C_A, C1_11410C_A, C1_11560C_A, C1_11610C_A, C1_11690W_A, C1_11780W_A, C1_11790W_A, C1_11880W_A, C1_12040W_A, C1_12350W_A, C1_12440W_A, C1_12570C_A, C1_12630C_A, C1_12670C_A, C1_12680W_A, C1_12760W_A, C1_12820C_A, C1_12910W_A, C1_12990W_A, C1_13000W_A, C1_13010W_A, C1_13060C_A, C1_13130C_A, C1_13380W_A,
C1_13500C_A, C1_13720W_A, C1_14080W_A, C1_14090W_A, C1_14160W_A, C1_14270W_A, C1_14320C_A, C1_14330W_A, AEP3, LSM5, HMA1, PRP18, C2_00390C_A, C2_00410C_A, C2_00600C_A, C2_00620C_A, C2_00650W_A, C2_00690W_A, C2_00760C_A, C2_01050W_A, C2_01060C_A, C2_01070W_A, C2_01190C_A, C2_01240C_A, C2_01490C_A,
C2_01720C_A, C2_01740C_A, C2_02080W_A, C2_02120W_A, C2_02230C_A, C2_02270C_A, C2_02540W_A, C2_02580W_A, C2_02630W_A, C2_02650C_A, C2_02710C_A, MUD2, C2_02820C_A, ERI1, C2_02930C_A, C2_03130W_A, C2_03210W_A, C2_03260W_A, C2_03550C_A, C2_03560C_A, MNN42, MNN41, C2_03830W_A, SMX2, C2_03950W_A,
C2_04080W_A, C2_04120C_A, C2_04340C_A, C2_04570W_A, C2_04700C_A, C2_04820W_A, C2_04960C_A, C2_05020W_A, C2_05080C_A, C2_05160C_A, C2_05300C_A, C2_05490W_A, C2_05520W_A, C2_05600W_A, C2_05710C_A, C2_05750W_A, C2_05820W_A, C2_05830C_A, C2_05840W_A, C2_06040C_A, C2_06430C_A, C2_06480W_A, C2_06520C_A, C2_06650C_A, C2_06660W_A,
C2_06750C_A, C2_06850W_A, C2_06950C_A, C2_07000W_A, C2_07020C_A, HSH49, C2_07270W_A, C2_07360W_A, C2_07410W_A, C2_07580W_A, C2_07680W_A, C2_07800W_A, C2_07860W_A, C2_07870C_A, C2_07910C_A, C2_07920W_A, C2_08180C_A, C2_08530C_A, C2_08580W_A, C2_08660C_A, C2_08840W_A, C2_08850C_A, C2_09160W_A, C2_09310C_A, PPR11,
RHA1, C2_09500W_A, C2_09600C_A, C2_09660W_A, C2_09880C_A, C2_09920W_A, C2_10070W_A, PPR7, C2_10740C_A, ORC2, C2_10800W_A, C2_10820C_A, C3_00340W_A, C3_00420W_A, C3_00500C_A, C3_00510W_A, C3_00660W_A, C3_00950C_A, NDU1, C3_01170W_A, C3_01180C_A, C3_01430W_A, C3_01520C_A, C3_01560W_A, C3_01780C_A,
C3_01850W_A, C3_02020W_A, C3_02040C_A, C3_02180C_A, C3_02350W_A, C3_02670W_A, C3_02750W_A, C3_02840W_A, C3_02850C_A, C3_03110W_A, C3_03200C_A, C3_03330C_A, C3_03340C_A, C3_03370C_A, PHB12, C3_03820C_A, C3_03920W_A, C3_03930W_A, C3_04150W_A, C3_04370C_A, SNU13, C3_04510W_A, C3_04700W_A, C3_04810C_A, C3_05060W_A,
C3_05140C_A, C3_05160C_A, C3_05460W_A, C3_05800W_A, C3_05860C_A, C3_06150W_A, C3_06160C_A, C3_06270C_A, C3_06370C_A, C3_06390W_A, C3_06700C_A, C3_06760W_A, C3_06830C_A, C3_06950W_A, C3_07100C_A, C3_07390C_A, C3_07400W_A, PRP19, C3_07550C_A, C3_07570C_A, C3_07580W_A, C3_07600W_A, C3_07650C_A, RAD4, C3_07690C_A,
C3_07700W_A, C3_07800C_A, C3_07900C_A, C4_00100C_A, C4_00490W_A, C4_00660W_A, C4_00690C_A, C4_00700C_A, C4_00740W_A, C4_00750C_A, C4_00810C_A, C4_00940W_A, C4_01340W_A, C4_01500W_A, C4_01580C_A, C4_01600C_A, C4_01610C_A, C4_01650C_A, C4_01730C_A, C4_01820C_A, C4_01840C_A, C4_02090C_A, C4_02260C_A, C4_02570C_A, C4_02740W_A,
C4_02850W_A, C4_02880C_A, C4_03040W_A, DNF3, C4_03140C_A, C4_03150W_A, C4_03160C_A, C4_03190W_A, AIF1, C4_03410W_A, C4_03580W_A, C4_03720C_A, C4_03730C_A, C4_03740W_A, C4_03830W_A, C4_03950C_A, C4_04110W_A, C4_04130W_A, C4_04390W_A, C4_04490C_A, C4_04500C_A, C4_04520W_A, C4_04650W_A, C4_04720W_A, C4_04810C_A,
C4_04820C_A, C4_04920W_A, C4_04990C_A, C4_05010W_A, HUB1, C4_05230C_A, C4_05260W_A, C4_05330C_A, C4_05400C_A, C4_05440C_A, C4_05580C_A, C4_05640C_A, C4_05650W_A, C4_05730W_A, C4_05740C_A, C4_05810W_A, C4_05850C_A, C4_05860W_A, C4_05870C_A, C4_05890W_A, C4_05970W_A, C4_06170C_A, C4_06210C_A, SYF1, C4_06470W_A,
C4_06670W_A, C4_06680C_A, C4_06710W_A, C4_06790W_A, C4_06850C_A, C4_06940C_A, C4_06950W_A, C4_06960W_A, C4_07060W_A, BRR2, C4_07130W_A, C4_07150W_A, C5_00120W_A, C5_00130C_A, C5_00160W_A, C5_00260W_A, C5_00310C_A, C5_00320W_A, C5_00510W_A, C5_00550C_A, C5_00820W_A, C5_00920W_A, SET5, C5_01050C_A, C5_01110W_A,
PPR4, C5_01150C_A, C5_01160C_A, C5_01190W_A, C5_01430C_A, C5_01610W_A, C5_01710C_A, C5_01870W_A, C5_01960C_A, C5_02010C_A, C5_02020C_A, C5_02060W_A, C5_02070C_A, C5_02280C_A, BUD32, C5_02590C_A, C5_02730C_A, C5_02740W_A, C5_02990W_A, SNU66, C5_03100C_A, C5_03110C_A, C5_03290C_A, LSM7, C5_03410C_A,
C5_03440W_A, C5_03450W_A, C5_03470C_A, C5_03480C_A, C5_03510C_A, C5_03530C_A, C5_03630C_A, C5_03640W_A, C5_03700C_A, C5_03710C_A, C5_03740W_A, C5_03770C_A, C5_03850W_A, C5_03920C_A, C5_04030W_A, CWC25, C5_04290C_A, C5_04350C_A, C5_04530W_A, C5_04620C_A, C5_04720C_A, C5_04910W_A, C5_04990W_A, C5_05130C_A, C5_05140W_A,
C5_05250C_A, C5_05340W_A, C6_00360C_A, C6_00380C_A, C6_00390W_A, C6_00520W_A, SME1, C6_00640C_A, C6_00680C_A, C6_00690W_A, C6_00760W_A, C6_00980C_A, AEP1, C6_01040C_A, C6_01420C_A, C6_01520W_A, C6_01780C_A, C6_01870C_A, C6_01890C_A, C6_01920C_A, C6_01980C_A, C6_02150C_A, C6_02230W_A, C6_02350C_A, C6_02380W_A,
C6_02460C_A, C6_02690C_A, C6_02800W_A, C6_02880W_A, C6_02900C_A, C6_02960W_A, C6_03110C_A, C6_03180C_A, EMF1, C6_03210C_A, C6_03320W_A, C6_03360C_A, C6_03380W_A, C6_03390W_A, C6_03440W_A, C6_03460W_A, C6_03540W_A, C6_03550C_A, C6_03730C_A, C6_03800C_A, C6_03910C_A, C6_04140C_A, C6_04190C_A, C6_04240W_A, C6_04260C_A,
C6_04300W_A, C6_04320C_A, C6_04510C_A, C6_04530C_A, C7_00160C_A, C7_00200W_A, C7_00270W_A, C7_00330C_A, C7_00380W_A, C7_00490C_A, C7_00500W_A, C7_00630C_A, C7_00850W_A, C7_01010W_A, C7_01020C_A, C7_01030C_A, C7_01150W_A, C7_01160C_A, C7_01170C_A, MDM12, C7_01210C_A, C7_01260W_A, C7_01280C_A, FMP28, C7_01430C_A,
C7_01570C_A, C7_01600W_A, C7_01660C_A, C7_01670W_A, C7_02100W_A, C7_02120C_A, C7_02340C_A, C7_02460C_A, C7_02550C_A, C7_02930C_A, C7_03000C_A, C7_03210W_A, C7_03400C_A, C7_03560W_A, C7_03730C_A, C7_03850W_A, C7_03880C_A, C7_03990C_A, C7_04140C_A, C7_04210C_A, CAN1, CAT8, CCC2, CDC60, CDR3,
CEF1, CEM1, CFL1, CFL2, CFL4, CFL5, CGR1, CHA1, CHR1, CIC1, CIRT4B, CKB1, CKB2, CNS1, CNT, COQ3, COQ5, COX11, COX17, COX19, COX2, COX3A, CPA2, CRL1, CRP1,
CR_00010C_A, CR_00230W_A, CR_00340C_A, CR_00460C_A, CR_00570W_A, CR_00670C_A, CR_00710C_A, CR_00810W_A, CR_00820C_A, CR_00890C_A, CR_01320C_A, CR_01410C_A, CR_01550C_A, CR_01560W_A, CR_01570W_A, CR_01600C_A, CR_01630C_A, PRP24, CR_01710W_A, CR_01780W_A, CR_01950W_A, CR_02030C_A, CR_02060W_A, CR_02420W_A, CR_02430C_A,
CR_02440W_A, CR_02470W_A, CR_02550C_A, CR_02770C_A, CR_02890C_A, CR_02940C_A, DOM34, CR_03080C_A, CR_03110W_A, CR_03120W_A, CR_03200C_A, CR_03230W_A, VHT1, CR_03310C_A, CR_03320C_A, CR_03350C_A, CR_03360W_A, CR_03400W_A, CR_03590C_A, CR_03660C_A, CR_03760W_A, CR_03940W_A, CR_03950W_A, CR_04110W_A, CR_04140W_A,
CR_04150W_A, CR_04160C_A, CR_04170W_A, CR_04220C_A, CR_04240C_A, CR_04270C_A, CR_04300W_A, CR_04370W_A, CR_04500C_A, CR_04580W_A, CR_04600W_A, CR_04610C_A, CR_04710W_A, CR_04750W_A, CR_04920W_A, CR_05550C_A, CR_05910W_A, CR_06140W_A, CR_06190C_A, CR_06200C_A, CR_06210C_A, CR_06220C_A, CR_06330C_A, CR_06450W_A, CR_06630W_A,
CR_06790C_A, CR_06840W_A, CR_06970C_A, CR_06980W_A, CR_07030C_A, CR_07200W_A, CR_07310W_A, CR_07320C_A, FUN30, CR_07670W_A, CR_07740W_A, DBP6, CR_07910C_A, CR_07940W_A, CR_08000C_A, CR_08140W_A, CR_08280W_A, CR_08400C_A, CR_08500W_A, CR_08520C_A, CR_08590W_A, CR_08830W_A, CR_08940W_A, CR_09010C_A, CR_09620C_A,
CR_09800C_A, CR_09940W_A, CR_10170C_A, CR_10260W_A, CR_10280W_A, CR_10400W_A, CR_10410C_A, CR_10430C_A, CR_10460W_A, CR_10470C_A, CR_10630W_A, CR_10640W_A, CR_10750C_A, CR_10760C_A, CSI2, CTA2, CTA26, CTP1, CTR1, CWH8, CYM1, CYT2, DAG7, DAO2, DBP3,
DBP7, DBP8, DIM1, DIP2, DOT4, DQD1, DRG1, DRS1, DUR4, DUS4, ECM1, ECM15, ECM17, EGD2, ELF1, ELP3, ENP1, ENP2, EPL1, ERB1, FAL1, FCA1, FCY21, FCY23, FCY24,
FDH3, FET31, FGR10, FGR17, FGR27, FGR39, FGR50, FLO8, FLO9, FMA1, FMO1, FOL1, FRE10, FRE9, FTR1, FUN31, FUR1, FYV5, GAP4, GAP5, GAR1, GCD1, GCD2, GCD6, GCD7,
GCN3, GCN4, GCR3, GCS1, GCV1, GCV2, GCV3, GCY1, GLO1, GLO2, GLY1, GOR1, GSH2, GUA1, GUS1, HAL21, HAL22, HAM1, HAP41, HAS1, HBR1, HBR3, HCA4, HCH1, HGH1,
HGT14, HGT20, HIS3, HIS4, HIS5, HIS7, HIT1, HOL2, HOM3, HOM6, HOS3, HPT1, IDH2, IDP1, IFE1, ILV1, ILV2, ILV3, ILV6, IMH3, IMP4, ISA2, ISY1, ITS1, ITS2,
JIP5, KAR4, KIS2, KRR1, KSP1, KTI11, KTI12, LAB5, LAS1, LEU4, LEU42, LHP1, LKH1, LSM6, LTP1, LTV1, LYS1, LYS12, LYS2, LYS22, LYS4, LYS9, MAC1, MAK16, MAK21,
MAK5, MAM33, MAS1, MAS2, MCI4, MCU1, MDJ1, MDJ2, MDN1, MEC3, MEF2, MES1, MET1, MET10, MET14, MET16, MET2, MET28, MET6, MEX67, MGE1, MIA40, MIG1, MIH1, MIS11,
MIS12, MLH3, MMD1, MNN12, MNN15, MNN45, MPP10, C5_01700W_A, MRP20, MRP7, MRPL10, MRPL19, MRPL3, MRPL37, MRPL40, MRPL8, MRPS9, MRS2, MRT4, MSF1, MSS116, MSU1, MTG1, MTG2, MTO1,
MTR2, MXR1, NAD2, NAD3, NAD4, NAM2, NAN1, NAR1, NBP35, NCS2, NDE1, NEP1, NHP2, NIP7, NIT3, NMA111, NMD3, NOC2, NOC4, NOG1, NOG2, NOP1, NOP10, NOP13, NOP14,
NOP15, NOP4, NOP5, NOP6, NOP8, NRG1, NSA1, NSA2, NUP, NUP49, OAC1, OFD1, OP4, OPT8, ORF298, OYE23, OYE32, PAM16, PAM17, PAM18, PCL1, PCL5, PDE1, PDE2, PEA2,
PES1, PET100, PET127, PGA13, PGA15, PGA23, PGA41, PGA46, PGA53, PGA60, PGA62, PHO8, PHO87, PHR2, PIR1, PLC2, PMA1, POL2, POP3, POP4, PPT2, PRN1, PRN3, PRN4, PRP3,
PRP5, PRP8, PRR2, PRS1, PRS5, PRX1, PSO2, PST3, PTC8, PUS4, PUS7, PWP1, PWP2, PYC2, PZF1, QDR1, QDR2, QDR3, RAD10, RAD18, RAD2, RAM2, RAT1, RBR1, RBR3,
RCL1, RDN58, REI1, REX2, REX3, RHD1, RIA1, RIM2, RIO2, RIT1, RIX7, RKI1, RLP24, RMP1, RMS1, RMT2, RNR22, RNR3, ROB1, ROD1, RPA12, RPA135, RPA190, RPA34, RPB11,
RPB8, RPC10, RPC11, RPC19, RPC31, RPC40, RPC53, RPF1, RPF2, RPL14, RPL16A, RPL23A, RPL25, RPL29, RPL30, RPL38, RPL5, RPL7, RPL8B, RPO26, RPO41, RPP1, RPR1, RPS10, RPS13,
RPS14B, RPS15, RPS18, RPS21, RPS23A, RPS26A, RPS28B, RPS30, RPS4A, RPS5, RRNL, RRP15, RRP42, RRP6, RRP8, RRP9, RRS1, RSM22, RTA3, RVB2, RXT3, SAM37, SAM4, SAP3, SAP7,
SAS10, SCH9, SCO1, SCR1, SDA1, SDH4, SEN15, SEO1, SER1, SER2, SER33, SET6, SFP1, SGD1, SHM1, SHM2, SHY1, SIM1, SIT1, SMD2, SMM1, SNO1, SNU114, SNZ1, SOD4,
SOF1, SPA2, SPB1, SPB4, SPE2, SPE3, SPL1, SPR28, SRP40, SSC1, SSF1, SSK1, SST2, SSU1, SSZ1, STR2, SUL2, SUT1, SUV3, TAZ1, TEA1, TFG1, THG1, THI13, THI4,
THI6, THR4, TIM10, TIM12, TIM21, TIM22, TIM23, TIM44, TIM50, TIM54, TIM9, TLO1, TLO10, TLO11, TLO13, TLO16, TLO5, TLO7, TLO8, TLO9, TNA1, TOM22, TOM40, TOM6, TOM7,
TPO4, TRA1, TRM1, TRM9, TRP2, TRP3, TRP4, TSR1, TSR2, TUF1, TYE7, TYS1, UBA4, UCF1, UGA3, UGT51C1, ULP1, ULP2, URA1, URA2, URA5, URK1, USO6, UTP13, UTP15,
UTP18, UTP20, UTP21, UTP22, UTP4, UTP5, UTP8, UTP9, VAS1, VPS22, WOR2, XUT1, YAH1, YCF1, YCP4, YHM1, YTH1, YTM1, YVH1, YWP1, ZCF17, ZCF22, ZCF29, ZCF5, ZCF6,
ZPR1, ZUO1, tR(CCG)1, tS(GCU)2
